Pathway figure: Ferulic acid ameliorates lipopolysaccharide-induced tracheal injury via cGMP/PKGII signaling pathway
Paper: Ferulic acid ameliorates lipopolysaccharide-induced tracheal injury via cGMP/PKGII signaling pathway. Xiaoyong Xie, et al. Respir Res. 2021;22:308. PMC8642995, F7
Candidate Homo sapiens genes, from OCR of the figure and alias matching: IRF6, MTG1, PRKG2, PGC, SGCB, GUCY1A2, GUCY1A1, GUCY1B1, GUCY1B2, PDE5A, BRD2

Caption: A schematic diagram for FA to enhance the activities and expressions of ENaC in LPS-induced MTECs via cGMP/PKGII signaling pathway. Under normal circumstances, guanosine triphosphate (GTP) is translated into cyclic guanosine monophosphate (cGMP) in the existence of membrane-bound guanylate cyclase (pGC) and free guanylyl cyclase (sGC). LPS is able to induce a desensitization of the sGC/cGMP-dependent pathway by decreasing protein expression levels of sGC-β1and increasing phosphodiesterase 5 (PDE5) activities, hence cGMP is degraded drastically. FA can interdict the effect of LPS by increasing the expression of cGMP as well as downstream-cGMP-dependent protein kinase II (PKGII), which enhances the mRNA/protein expression and function of ENaC in MTECs, and can be reversed when MTECs are treated with Rp-cGMP (a special inhibitor for cGMP) or transfected with a small interference RNA targeted PKGII (siPKGII)
